Microenvironmental Metabolites in the Intestine: Messengers between Health and Disease
Microenvironmental Metabolites in the Intestine: Messengers between Health and Disease. Antonio Enrico Zaurito, et al. Metabolites. 2022 Jan;12(1):46. PMC8778376, F2

Schematic representation of how non-cancer-cell autonomous (microenvironmental) metabolites affect or protect against the development of CRC: (a) Dietary carbohydrates, such as butyrate, lead to hyperproliferation of the intestinal epithelium in a mouse model of intestinal cancer due to increased levels of β-catenin, which translocates into the nucleus and activates genes that promote proliferation. (b) Secondary bile acids and polyamines are products of cholesterol and protein metabolism, respectively. Bile acids activate the NF-κB pathway, which leads to induction of pro-inflammatory genes, while polyamines are responsible for activating the PI3K-AKT pathway and thereby increase cell proliferation. (c) Short-chain fatty acids (SCFAs) like butyrate can have a tumor protective role. They enter the cell through its receptor GPR109A and promote the expression of anti-inflammatory genes and the priming of dendritic cells (DCs), which leads to differentiation into IL-10 producing Tregs, and thus to the amelioration of colitis. Butyrate also supports the tumor immunity derived from immune checkpoint inhibitors (ICI), which enables the activation of the glycerophospholipid pathway, which in turn upregulates IL-2 and IFN-γ in the tumor microenvironment (TME) and thereby influences the effectiveness of ICB therapy. Outside of IECs, butyrate acts as an HDAC inhibitor in CD8+ T cells, maintains the activation of CD8-associated genes, and thus leads to an effective anti-tumor response. NF-κB: Nuclear factor kappa-light-chain-enhancer of activated B-cells; GPR109A: G-protein-coupled receptor 109A; Tregs: T regulatory cells. HDAC: Histone deacetylase. The reported oncometabolites are derived from food and microbial activities.
